Penicillin-binding protein 1B (mrcB, PA4700); also called PBP-1b, PBP1b, Murein polymerase, Penicillin-insensitive transglycosylase, Peptidoglycan TGase, Peptidoglycan glycosyltransferase, Penicillin-sensitive transpeptidase, DD-transpeptidase

Organism: Pseudomonas aeruginosa PAO1
Location: Cell inner membrane; Single-pass type II membrane protein
General function: Involved in catalytic activity
Specific function: Cell wall formation. Synthesis of cross-linked peptidoglycan from the lipid intermediates. The enzyme has a penicillin-insensitive transglycosylase N-terminal domain (formation of linear glycan strands) and a penicillin-sensitive transpeptidase C-terminal domain (cross-linking of the peptide subunits)

Reactions:
Undecaprenyl-diphospho-N-acetylmuramoyl-(N-acetylglucosamine)-L-alanyl-D-glutamyl-meso-2,6-diaminopimeloyl-D-alanyl-D-alanine + [GlcNAc-(1->4)-Mur2Ac(oyl-L-Ala-g-D-Glu-A2pm-D-Ala-D-Ala)]n-diphosphoundecaprenol <=> di-trans,poly-cis-Undecaprenyl diphosphate + [GlcNAc-(1->4)-Mur2Ac(oyl-L-Ala-g-D-Glu-A2pm-D-Ala-D-Ala)]n-diphosphoundecaprenol
2 lipid II(A) => Undecaprenyl diphosphate + Hydrogen ion + a peptidoglycan dimer (meso-diaminopimelate containing)
a peptidoglycan dimer (meso-diaminopimelate containing) => D-Alanine + a peptidoglycan with D,D cross-links (meso-diaminopimelate containing)
two linked disacharide pentapeptide murein units (uncrosslinked, middle of chain) => D-Alanine + two disacharide linked murein units, pentapeptide crosslinked tetrapeptide (A2pm->D-ala) (middle of chain)
three linked disacharide pentapeptide murein units (uncrosslinked, middle of chain) => 2 D-Alanine + three disacharide linked murein units (pentapeptide crosslinked tetrapeptide (A2pm->D-ala) tetrapeptide corsslinked tetrapeptide (A2pm->D-ala)) (middle of chain)
two linked disacharide pentapeptide murein units (uncrosslinked, middle of chain) => D-Alanyl-D-alanine + two disacharide linked murein units, pentapeptide corsslinked tripeptide (A2pm->A2pm) (middle of chain)
(GlcNAc-(1->4)-Mur2Ac(oyl-L-Ala-gamma-D-Glu-L-Lys-D-Ala-D-Ala))(n)-diphosphoundecaprenol + GlcNAc-(1->4)-Mur2Ac(oyl-L-Ala-gamma-D-Glu-L-Lys-D-Ala-D-Ala)-diphosphoundecaprenol => (GlcNAc-(1->4)-Mur2Ac(oyl-L-Ala-gamma-D-Glu-L-Lys-D-Ala-D-Ala))(n+1)-diphosphoundecaprenol + Undecaprenyl diphosphate
Undecaprenyl-diphospho-N-acetylmuramoyl-(N-acetylglucosamine)-L-alanyl-D-glutamyl-meso-2,6-diaminopimeloyl-D-alanyl-D-alanine + two linked disacharide pentapeptide murein units (uncrosslinked, middle of chain) => Hydrogen ion + Undecaprenyl diphosphate + three linked disacharide pentapeptide murein units (uncrosslinked, middle of chain)

Metabolites:
D-Alanine; D-Alanyl-D-alanine; GlcNAc-(1->4)-Mur2Ac(oyl-L-Ala-gamma-D-Glu-L-Lys-D-Ala-D-Ala)-diphosphoundecaprenol; Hydrogen ion; lipid II(A); Undecaprenyl diphosphate; Undecaprenyl-diphospho-N-acetylmuramoyl-(N-acetylglucosamine)-L-alanyl-D-glutaminyl-meso-2,6-diaminopimeloyl-D-alanyl-D-alanine; Undecaprenyl-diphospho-N-acetylmuramoyl-(N-acetylglucosamine)-L-alanyl-D-glutamyl-meso-2,6-diaminopimeloyl-D-alanyl-D-alanine

Gene Ontology:
Component: cell part; cell wall; external encapsulating structure; peptidoglycan-based cell wall
Function: binding; catalytic activity; drug binding; hydrolase activity; penicillin binding; peptidase activity; peptidoglycan glycosyltransferase activity; transferase activity; transferase activity, transferring glycosyl groups; transferase activity, transferring hexosyl groups
Process: aminoglycan metabolic process; carbohydrate metabolic process; cell wall biogenesis; cell wall organization or biogenesis; cellular cell wall organization or biogenesis; cellular component organization or biogenesis; glycosaminoglycan metabolic process; metabolic process; peptidoglycan biosynthetic process; peptidoglycan metabolic process; peptidoglycan-based cell wall biogenesis; polysaccharide metabolic process; primary metabolic process; response to antibiotic; response to chemical stimulus; response to stimulus